Relations of Homo sapiens TMPRSS2 in Comparative Toxicogenomics Database, through Pathway Commons
Gene-to-gene relations here were derived automatically, often by joining two papers through a shared chemical. They need not mean that one gene acts on the other.

TMPRSS2 has its expression controlled by EGF [PMID 24758408]; NOG [PMID 27188386]; SOD2; TGFB1 [PMID 30165855]; TOP2B [PMID 20601956].
TMPRSS2 has its state changed by AKR1C3 [PMID 19010312, 22258452]; CGB3 [PMID 8263139, 19541795, 20601956, 20667998, 21427060, 22258452]; CGB5 [PMID 8263139, 19541795, 20601956, 20667998, 21427060, 22258452]; CGB8 [PMID 8263139, 19541795, 20601956, 20667998, 21427060, 22258452]; FSHB [PMID 8263139, 22258452]; LHB [PMID 8263139, 22258452]; PRL [PMID 2943108, 22258452]; SHBG [PMID 16926255, 20601956]; TOP2B.
TMPRSS2 is affected by 17alpha-ethynylestradiol [PMID 18936297, 20170705, 26865667, 32808185]; 17beta-estradiol [PMID 19619570, 21185374, 24758408, 30165855, 31614463, 36828454]; 17beta-hydroxy-17-methylestra-4,9,11-trien-3-one [PMID 12711008, 17010675, 21440447]; 17beta-hydroxy-5alpha-androstan-3-one [PMID 12711008, 16603237, 17679089, 20601956, 22258452, 23708653 and 3 more]; 2,2':5',2''-terthiophene [PMID 35691152]; 2,3,7,8-tetrachlorodibenzodioxine [PMID 19619570, 32109520]; 6-propyl-2-thiouracil [PMID 32808185]; Chlormadinone acetate [PMID 32808185]; Galiellalactone [PMID 30254184]; Goserelin [PMID 24323034]; Isobavachin [PMID 37019376]; N-acetyl-L-cysteine [PMID 18829485]; Omeprazole [PMID 32808185]; Resveratrol [PMID 18586690]; Riluzole [PMID 30280407]; Rosiglitazone [PMID 32808185]; Selenium [PMID 19244175]; acetic acid [4-[2-(dimethylamino)ethoxy]-2-methyl-5-propan-2-ylphenyl] ester [PMID 32808185]; aflatoxin B1 [PMID 20106945, 22100608]; ajmaline [PMID 32808185]; all-trans-retinoic acid [PMID 23830798, 31600526]; all-trans-retinol [PMID 32808185]; allopurinol [PMID 32808185]; amitriptyline [PMID 32808185]; amphotericin B [PMID 32808185].
TMPRSS2 is affected by androgen [PMID 20601956]; azathioprine [PMID 32808185]; benzbromarone [PMID 32808185]; benzo[a]pyrene [PMID 21802500, 22228805, 27901495, 32234424]; bicalutamide [PMID 23708653, 24323034, 28757136]; bisphenol A [PMID 20170705, 21786754, 30951980, 31601247]; buspirone [PMID 32808185]; calcitriol [PMID 21592394, 26485663]; camostat [PMID 24027332, 25666761, 32142651]; carbamazepine [PMID 32808185]; celastrol [PMID 17010675]; chloramphenicol [PMID 32808185]; chlorphenamine [PMID 32808185]; chlorpromazine [PMID 32808185]; ciprofloxacin [PMID 32808185]; curcumin [PMID 18719366, 22258452]; cyclophosphamide [PMID 32808185]; cyclosporin A [PMID 20106945]; danazol [PMID 32808185]; dapsone [PMID 21440447]; dexamethasone [PMID 32808185]; diazepam [PMID 32808185]; diazinon [PMID 22964155]; diclofenac [PMID 32808185]; dicrotophos [PMID 28302478].
TMPRSS2 is affected by disopyramide [PMID 32808185]; dorsomorphin [PMID 27188386]; doxepin [PMID 32808185]; doxorubicin [PMID 29803840, 32808185]; dutasteride [PMID 24323034]; entinostat [PMID 26272509, 27188386]; enzalutamide [PMID 29581250]; ethambutol [PMID 32808185]; etoposide [PMID 20601956]; famotidine [PMID 32808185]; fentin acetate [PMID 12711008]; fluphenazine [PMID 32808185]; flutamide [PMID 31586605, 32808185]; fulvestrant [PMID 31601247]; gedunin [PMID 17010675]; gemfibrozil [PMID 32808185]; genistein [PMID 15378649, 26865667]; glyburide [PMID 32808185]; gold molecular entity [PMID 34973136]; haloperidol [PMID 32808185]; hydrogen peroxide [PMID 20044591]; hydroxyzine [PMID 32808185]; imipramine [PMID 32808185]; indometacin [PMID 32808185]; isoniazide [PMID 32808185].
TMPRSS2 is affected by ketoconazole [PMID 24323034]; lithium chloride [PMID 23527032]; metformin [PMID 32808185]; methylisothiazolinone [PMID 31629900]; mexiletine [PMID 32808185]; naproxen [PMID 32808185]; nickel atom [PMID 24768652, 25583101]; nimesulide [PMID 32808185]; nitrofurantoin [PMID 32808185]; ozone [PMID 22496898]; palbociclib [PMID 23708653]; papaverine [PMID 32808185]; paracetamol [PMID 21420995, 29067470]; perhexiline [PMID 32808185]; phenobarbital [PMID 19159669, 19482888, 32808185]; phenylmercury acetate [PMID 26272509, 27188386]; promethazine [PMID 32808185]; quinidine [PMID 32808185]; raloxifene hydrochloride [PMID 21185374]; rifampicin [PMID 32808185]; simvastatin [PMID 32808185]; sodium arsenite [PMID 29301061, 34032870, 37682722]; sulfasalazine [PMID 32808185]; sulindac [PMID 32808185]; tamoxifen [PMID 32808185].
TMPRSS2 is affected by testosterone [PMID 16603237, 17679089, 21592394, 31586605, 33359661]; tetramethrin [PMID 12711008]; thapsigargin [PMID 30280407]; theophylline [PMID 32808185]; ticlopidine [PMID 32808185]; tolbutamide [PMID 32808185]; trichostatin A [PMID 24935251]; valproic acid [PMID 23179753, 24383497, 25979313, 26272509, 27188386, 32808185]; zearalenone [PMID 36828454]; zoledronic acid [PMID 24714768].
TMPRSS2 is in a complex with AR; FOXA1; GATA2.